Caption: Hypothesis of the dual protective role of lithium’s action against tauopathies.Normally, tau binds microtubules to promote microtubule assembly, while hyperphosphorylated tau misfolds, disassembles from microtubules, and forms aberrant filamentous aggregates that give rise to neurofibrillary tangles. Lithium inhibited GSK3β activity, reduced the phosphorylation of tau, and enhanced the binding of tau to microtubules. Lithium inhibited GSK3β activity, decreased mTOR signaling, and finally enhanced soluble phosphorylated tau to be degraded into autophagosomes. Only soluble phosphorylated tau, not insoluble fibrillar tau, was degraded by the autophagic pathway. Both mechanisms finally led to enhanced binding of tau to microtubules.
Paper: Lithium and Autophagy. Yumiko Motoi, et al. ACS Chem Neurosci. 2014 Jun 18;5(6):434-442. PMC4063500, F4
Pathway figure: Lithium and Autophagy
